MNXR175707: R461-RXN.c

Reaction: atrazine (MNXM1102177) + O2 (MNXM735438) = deethylatrazine (MNXM5709) + acetaldehyde (MNXM75) + H2O (WATER)
Not balanced or not checked.
Compounds:
- atrazine (MNXM1102177; chebi:15930), C8H14ClN5, charge 0, SMILES CCNC1=NC(Cl)=NC(NC(C)C)=N1
- O2 (MNXM735438; chebi:15379), O2, charge 0, SMILES O=O
- deethylatrazine (MNXM5709; chebi:28212), C6H10ClN5, charge 0, SMILES CC(C)NC1=NC(N)=NC(Cl)=N1
- acetaldehyde (MNXM75; chebi:15343), C2H4O, charge 0, SMILES CC=O
- H2O (WATER; mnx:WATER), H2O, charge 0, SMILES [H]O[H]

The same reaction in each source database:
- ModelSEED rxn20725 (R461-RXN.c): O2 + 2 H+ + Atrazine = H2O + Acetaldehyde + Deethylatrazine
